Type: protein
Organism: Homo sapiens

Targets:
1. [this protein] up-regulates the activity of EIF2B5 by binding. PMID 10481074
2. [this protein] up-regulates GSK3B by binding; target in GSK3B/Axin/APC. PMID 9635432
3. [this protein] up-regulates GSK3B/Axin/APC (complex) by binding. PMID 9635432

Regulator: FRAT1
Identifier: Q92837
Protein name: Proto-oncogene FRAT1